# YjiR2 regulon

Organism: Cellvibrio japonicus Ueda107
Source: RegPrecise 3
Regulator type: Transcription factor
Size: 1 genes in 1 operons
Method: comparative genomics reconstruction; positions are relative to the first gene's start codon

Regulated operons:
Operon CJA_1193
  Site: TACAGAT-(17)-TACAGTT-(13)-ATCTGTA-(23)-ATCTGTA at -142 (score 16.8)
  CJA_1193: transporter, LysE family

Biological process: Metabolite transport
Regulator family: GntR/MocR
Regulator locus tag: CJA_1192
Regulog: YjiR2 - Oceanospirillales/Alteromonadales
